POLDIP3 (Homo sapiens): relations recorded in Comparative Toxicogenomics Database
This database curates links between chemicals and genes. Its gene-to-gene pairs are inferred by rule, often only because both genes are linked to the same chemical, so the cited papers may not show a direct effect.

POLDIP3 has its expression controlled by FGF2 [PMID 37664457].
POLDIP3 has its state changed by ABCB1 [PMID 25728017, 28903495]; ALAD [PMID 16341691, 19515364, 20510440, 28903495, 30025905, 30081045]; ALDH2 [PMID 28212632, 28903495]; BACH1 [PMID 28903495, 36096218]; GCLM [PMID 25728017, 28903495]; GSTT1 [PMID 25728017, 28903495]; HECTD4 [PMID 28212632, 28903495]; MT2A [PMID 22005883, 28903495]; MYL2 [PMID 28212632, 28903495]; SLC11A2 [PMID 25483413, 28903495]; SLC4A7 [PMID 17687451, 28903495]; STIM1 [PMID 24953315, 28903495]; TRPC1 [PMID 24953315, 28903495]; VDR [PMID 19515364, 20692022, 23433214, 28903495].
POLDIP3 is affected by 2-methylcholine [PMID 21179406]; FR900359 [PMID 37730182]; N(alpha)-methyl-L-tryptophan [PMID 31054353]; Resveratrol [PMID 23557933]; Selenium [PMID 19244175]; aflatoxin B1 [PMID 27153756]; bisphenol A [PMID 37567409]; cadmium dichloride [PMID 24527689]; caffeine [PMID 35688186]; cobalt dichloride [PMID 19376846]; copper(II) sulfate [PMID 19549813]; coumarin [PMID 35688186]; ivermectin [PMID 32959892]; lead(0) [PMID 28903495]; methotrexate [PMID 24449571]; paracetamol [PMID 26690555]; ribonucleotide; trichostatin A [PMID 28542535]; valproic acid [PMID 17292431, 22083351, 23179753, 25979313].